Level of organisation: Individual
Component: process foraging behavior (GO:0060756), action abnormal
Upstream events: Impairment, Learning and memory; Increased, Appetite and hunger; Increased, Viral susceptibility; Increased, Energetic demands and therefore metabolic stress
Downstream events: Weakened, Colony; Decrease, Number of worker bees; Abnormal, Role change within caste

Name: Abnormal, Foraging activity and behavior
Key event 560, AOP-Wiki

Part of:
- Nicotinic acetylcholine receptor activation contributes to abnormal foraging and leads to colony death/failure 1 (AOP 77, as key event)
- Increased metabolic stress contributes to abnormal foraging and leads to colony loss/failure (AOP 81, as key event)
- Suppression of immune system contributes to abnormal foraging and leads to colony loss/failure (AOP 85, as key event)
- Nicotinic acetylcholine receptor activation contributes to abnormal foraging and leads to colony loss/failure (AOP 87, as key event)
- Nicotinic acetylcholine receptor activation contributes to abnormal foraging and leads to colony loss/failure via abnormal role change within caste (AOP 88, as key event)
- Nicotinic acetylcholine receptor activation followed by desensitization contributes to abnormal foraging and directly leads to colony loss/failure (AOP 89, as key event)
- Varroa mite infestation contributes to abnormal foraging leading to colony loss/failure (AOP 180, as key event)
- Weather event contributes abnormal foraging leading to colony loss/failure (AOP 182, as key event)
- Nosema infection increases energetic demands leading to colony loss/failure (AOP 183, as key event)

How it works:
Text from LaLone et al. (2017) Weight of evidence evaluation of a network of adverse outcome pathways linking activaiton of the nicotinic acetylcholine receptor in honey bees to colony death. Science of the Total Environment 584-585, 751-775:
"As eusocial insects, honey bees rely on theworker bee caste to forage
for nectar, pollen, andwater. Foraged water can be used for evaporative
cooling of the hive during warm weather (as reviewed by Jones and
Oldroyd, 2006). Nectar and pollen collected by the foragers are the
sole food source for the colony, with nectar providing carbohydrates
and pollen providing lipids, protein, vitamins, and essential minerals
(Brodschneider and Crailsheim, 2010). Upon returning to the hive, forager
bees identify non-foraging, food-storing hive bees and deliver their
collection by regurgitating nectar carried back in their honey stomach
(i.e., foregut of proventriculus; Free, 1959). The hive bees place the nectar
in wax cells for processing into honey. Hive bees also aid foragers in
unloading pollen from the pollen baskets (corbicula) on the forager's
hind legs and place it in cells where it is mixed with nectar to form
bee bread, which is stored for consumption by the colony (Winston,
1987). Foragers consume only small amounts of the food they collect.
Hive bees consume the food they receive in order to produce proteinrich
royal jelly and brood food, which they use to nourish both the
queen and the developing brood (Winston, 1987). During winter, the
colony survives on the pollen and nectar that was stored as bee bread
and honey over the spring, summer, and fall seasons (Seeley and
Visscher, 1985).
The act of foraging is a perilous and metabolically challenging task
that is typically carried out by worker bees in the later stages of life
(Woyciechowski and Moroń, 2009). However, the timing of the role
change from hive bee to forager can vary depending on the needs of
the colony. There are environmental, hormonal, and social cues that determine
when and how often foragers search for food and fluid, includingweather,
abundance or scarcity of food resources, magnitude of food
stockpiled in the hive, health of the colony, and size of the brood
(Dreller and Tarpy, 2000). Such cues initiate physiological changes involved
in the transition of a worker bee to foraging, which include
changes to flight muscles andmetabolic rate. These changes accommodate
the reported 70-fold increase in oxygen consumption needed to
sustain physical and cognitive activities of the forager bee (Kammer
and Heinrich, 1978). It has been documented that the volume of
neuropil in mushroom bodies is increased by approximately 15%, and
the somata of the Kenyon cells decreased by approximately 29% in foragers
compared to day-old bees (Withers et al., 1995). Change in lipid
stores also occurs in forager bees prior to foraging, whereby their abdominal
lipid is reduced to approximately half that of nurse bees
(Chang et al., 2015; Toth and Robinson, 2005). Further, there is lowprotein
content in the forager's fat body cells, and vitellogenin (Vtg; egg
yolk) protein production is significantly reduced, while juvenile hormone
levels are significantly increased (Toth and Robinson, 2005). Another
change which occurs at the stage where worker bees become
foragers is that their flight muscle fiber thickness decreases and diameter
of the myofibrils, which contain the contractile filaments, increases
in preparation for prolonged flight during foraging (Correa-Fernandez
and Cruz-Landim, 2010)."

How it is measured or detected:
Text from table 2 in LaLone et al. (2017) Weight of evidence evaluation of a network of adverse outcome pathways linking activaiton of the nicotinic acetylcholine receptor in honey bees to colony death. Science of the Total Environment 584-585, 751-775:
"• Radio-frequency identification tagging technology to track the frequency and duration of individual foraging events, flight time,
foragers homing ability, duration of time spent at a feeder, and duration between feeding
• Video tracking software for measures of total distance traveled and time spent in social interaction
• Weigh bee-collected pollen from hive entrance trap
• Pollen load can also be assessed by scoring the size of amount of pollen in the forager’s corbiculae (pollen basket) relative to the
size of the worker bee
• Nectar loads from individual forager bees can be measured with a pocket refractometer after inducing regurgitation
• Video foragers returning to hive and measure waggle dance circuits performed
• Food storage can be measured by visual inspection or digital imaging of the combs with the objective to estimate the percent of
cells filled with nectar (uncapped), honey (capped), or pollen"

References:
LaLone, C.A., Villeneuve, D.L., Wu-Smart, J., Milsk, R.Y., Sappington, K., Garber, K.V., Housenger, J. and Ankley, G.T., 2017. Weight of evidence evaluation of a network of adverse outcome pathways linking activation of the nicotinic acetylcholine receptor in honey bees to colony death. STOTEN. 584-585, 751-775.
Brodschneider, R., Crailsheim, K., 2010. Nutrition and health in honey bees. Apidologie 41
(3), 278–294.
Jones, J.C., Oldroyd, B.P., 2006. Nest thermoregulation in social insects. Adv. Insect Physiol.
33, 153–191.
Free, J.B., 1959. The transfer of food between the adult members of a honeybee community.
Bee World 40 (8), 193–201.
Winston, M.L., 1987. The Biology of the Honey Bee. Harvard University Press.
Seeley, T.D., Visscher, P.K., 1985. Survival of honeybees in cold climates: the critical timing
of colony growth and reproduction. Ecol. Entomol. 10 (1), 81–88.
Woyciechowski, M., Moroń, D., 2009. Life expectancy and onset of foraging in the honeybee
(Apis mellifera). Insect. Soc. 56 (2), 193–201.
Dreller, C., Tarpy, D.R., 2000. Perception of the pollen need by foragers in a honeybee colony.
Anim. Behav. 59 (1), 91–96.
Kammer, A.E., Heinrich, B., 1978. Insect flight metabolism. Adv. Insect Physiol. 13,
133–228.
Withers, G.S., Fahrbach, S.E., Robinson, G.E., 1995. Effects of experience and juvenile hormone
on the organization of the mushroom bodies of honey bees. J. Neurobiol. 26
(1), 130–144.
Chang, L.H., Barron, A.B., Cheng, K., 2015. Effects of the juvenile hormone analogue
methoprene on rate of behavioural development, foraging performance and navigation
in honey bees (Apis mellifera). J. Exp. Biol. 218 (11), 1715–1724.
Toth, A.L., Robinson, G.E., 2005. Worker nutrition and division of labour in honeybees.
Anim. Behav. 69, 427–435.
Correa-Fernandez, F., Cruz-Landim, C., 2010. Differential flight muscle development in
workers, queens and males of the eusocial bees, Apis mellifera and Scaptotrigona
postica. J. Insect Sci. 10, 85.